Pathway figure: Major pathways for ATP generation in innate immune cells
Paper: Redox regulation in metabolic programming and inflammation. Helen R. Griffiths, et al. Redox Biol. 2017 Aug;12:50-57. PMC5312548, F1

Caption: Major pathways for ATP generation in innate immune cells. Glucose and free fatty acids are the primary sources of energy for innate immune cells. Glucose is metabolised by glycolysis (pink) when the cellular ATP requirement is high and nucleotide flux is high e.g. for phagocytosis. The release of glucose from glycogen to meet this demand also fuels the pentose phosphate pathway (PPP; blue). The PPP generates the reduced nucleotide NADPH that is essential for reducing enzyme (e.g. glutathione reductase) and NADPH oxidase activity. Products of the pentose phosphate pathway can fuel five carbon sugar metabolism and feed back into the glycolytic pathway as pyruvate. After shuttling into the mitochondrion (yellow), the citric acid cycle catalyses further carbon oxidation and generation of the reducing equivalents NADH and FADH2 which are substrates for oxidative phosphorylation. In addition, succinyl and acetyl CoA can promote enzyme catalysed post-translational succinylation and acetylation of proteins within and outside of the mitochondrion. Tightly coupled mitochondria harness the proton gradient generated across the membrane during nucleotide oxidation to generate ATP. When mitochondria are less well coupled, superoxide anion radicals may be formed by single electron leakage to molecular oxygen. This is most likely to occur at complex 1. The generation of energy by innate immune cells is intimately related to the cellular redox state.
